A compound

Properties:
  Formula: C6H12O4
  Exact mass: 148.0736
  Mol weight: 148.16

Classification:
  Nucleotide sugars [br08020.html] > Monosaccharides vs nucleotides

This compound is Tyvelose.
KEGG compound C21062
Also called: 3,6-Dideoxy-D-arabino-hexopyranose

Cross-references:
  PubChem: 254816287
  PDB-CCD: TYV[PDBj]
